Causal activity model. Organism: Homo sapiens, Severe acute respiratory syndrome coronavirus 2.

1. protein sequestering activity, enabled by LRRC15 [direct assay: PMID 36228039, PMID 36735681, PMID 36757924]
   input: S [PMID 36228039, PMID 36735681, PMID 36757924]
   occurs in: apical plasma membrane (part of pulmonary interstitial fibroblast) [PMID 36228039, PMID 36735681, PMID 36757924]
   part of: host-mediated suppression of symbiont invasion [PMID 36228039, PMID 36757924]
   directly negatively regulates (-) step 2 (S receptor ligand activity) [direct assay: PMID 36228039, PMID 36735681, PMID 36757924]

2. receptor ligand activity, enabled by S [direct assay: PMID 32132184]
   input: ACE2 [PMID 34599882]
   occurs in: host extracellular region [PMID 34599882]
   part of: entry receptor-mediated virion attachment to host cell [PMID 32132184]
   directly positively regulates (+) step 3 (ACE2 virus receptor activity) [direct assay: PMID 32132184]

3. virus receptor activity, enabled by ACE2 [direct assay: PMID 36228039, PMID 36735681, PMID 36757924]
   occurs in: plasma membrane (part of respiratory tract epithelial cell) [PMID 36228039, PMID 36735681, PMID 36757924]
   part of: entry receptor-mediated virion attachment to host cell [PMID 36228039, PMID 36735681, PMID 36757924]

Gene products: ACE2, LRRC15, S

Model: Trans-negative regulation of Sars-CoV-2 viral entry into host cell by LRRC15. (Human-Sars-CoV-2)